RHEA:72823: N-carbamoyl-L-tryptophan + H2O + 2 H(+) = L-tryptophan + NH4(+) + CO2

Left side:
- N-carbamoyl-L-tryptophan [N-carbamoyl-L-tryptophanate]: CHEBI:192534; formula C12H12N3O3, charge -1; SMILES NC(=O)N[C@@H](Cc1c[nH]c2ccccc12)C(=O)[O-]
- H2O [water]: CHEBI:15377; formula H2O, charge 0; SMILES O
- 2 x H(+) [hydron]: CHEBI:15378; formula H, charge 1; SMILES [H+]
Right side:
- L-tryptophan [L-tryptophan zwitterion]: CHEBI:57912; formula C11H12N2O2, charge 0; SMILES [NH3+][C@@H](Cc1c[nH]c2ccccc12)C(=O)[O-]
- NH4(+) [ammonium]: CHEBI:28938; formula H4N, charge 1; SMILES [NH4+]
- CO2 [carbon dioxide]: CHEBI:16526; formula CO2, charge 0; SMILES O=C=O
Reaction SMILES (left to right): NC(=O)N[C@@H](CC1=CNC2=C1C=CC=C2)C(=O)[O-].[H]O[H].[H+].[H+]>>[NH3+][C@@H](CC1=CNC2=C1C=CC=C2)C(=O)[O-].[H][N+]([H])([H])[H].O=C=O
Status: approved, chemically balanced.
Gene Ontology function: GO:0050538 N-carbamoyl-L-amino-acid hydrolase activity
Specific form of: an N-carbamoyl-L-alpha-amino acid + H2O + 2 H(+) = an L-alpha-amino acid + NH4(+) + CO2 (RHEA:17581)

Enzymes curated in Swiss-Prot (2 proteins, 2 organisms):
- Paenarthrobacter aurescens (Arthrobacter aurescens): hyuC, N-carbamoyl-L-amino-acid amidohydrolase (Q9F464; physiological direction left-to-right; experimental; PMID:10194852)
- Rhizobium meliloti (Ensifer meliloti) (Sinorhizobium meliloti): hyuC, N-carbamoyl-L-amino-acid amidohydrolase (Q6DTN4; physiological direction left-to-right; experimental; PMID:16254442)

Literature: PMID:10194852, PMID:16254442
